Tuba1a mouse PMID:21875651
Organism: Mus musculus
Type: Gene Ontology causal activity model

Activities:
1. activity of Tuba1a [mutant phenotype: PMID 21875651]
   occurs in: superior colliculus [PMID 21875651]
   part of: microtubule cytoskeleton organization [PMID 21875651]
2. activity of Tuba1a [mutant phenotype: PMID 21875651]
   occurs in: superior colliculus [PMID 21875651]
   part of: neuron migration [PMID 21875651]
3. activity of Tuba1a [mutant phenotype: PMID 21875651]
   occurs in: neuron [PMID 21875651]
   part of: homeostasis of number of cells within a tissue [PMID 21875651]
4. activity of Tuba1a [mutant phenotype: PMID 21875651]
   part of: startle response [PMID 21875651]
5. activity of Tuba1a [mutant phenotype: PMID 21875651]
   part of: neuron apoptotic process [PMID 21875651]

Gene products: Tuba1a